Relations of Homo sapiens MIR3944 in Comparative Toxicogenomics Database, through Pathway Commons

MIR3944 is affected by Aflatoxin B2 alpha [PMID 30157460]; benzo[a]pyrene [PMID 30157460]; benzo[e]pyrene [PMID 30157460]; methapyrilene [PMID 30157460].